Signaling pathway of defensins and interleukins gene expression is regulated by PBA in porcine intestinal epithelial cells
PMC6294838

Automatic matches of the figure's words to Homo sapiens gene names (unchecked): EGFR, TLR2, TLR4
